Organism: Homo sapiens

Regulation collected from pathway and interaction resources:
- EEF1D (Elongation factor 1-delta) activates [this gene product] [HINT, HPRD, IntAct, Lit-BM-17, SPIKE, Wang; PMID 33961781, 35271311, 16169070, 16189514, 9407120, 30021884, 32814053, 26186194]
- EEF1B2 (Elongation factor 1-beta) activates [this gene product] [HINT, HPRD, HuRI, IntAct, Lit-BM-17, SPIKE, Wang; PMID 33961781, 35271311, 9407120, 16169070, 16189514, 32296183, 26186194]
- ATM (Serine-protein kinase ATM) acts on [this gene product] [SPIKE; PMID 17525332]
- TRIB3 (Tribbles homolog 3) acts on [this gene product] [HPRD, PhosphoPoint, SPIKE; PMID 16169070]
- AR (Androgen receptor) regulates transcription of [this gene product] [HTRIdb; PMID 20610535]
- MYC (Myc proto-oncogene protein) regulates transcription of [this gene product] [HTRIdb; PMID 18414489]
- Binding partners, no direction known: ABCC9 [HPRD, SPIKE; PMID 16189514]; ADAP2 [HPRD, SPIKE; PMID 16169070]; ARF1 [HPRD, SPIKE; PMID 16169070]; ARIH2 [HPRD, SPIKE; PMID 16169070]; C1orf174 [HPRD, SPIKE; PMID 16169070, 17145710]; CARS1 [HINT, HPRD, Lit-BM-17, SPIKE; PMID 10908348, 33961781, 35271311, 26186194, 16189514]; CBX8 [HPRD, SPIKE; PMID 16169070]; CCT7 [HPRD, SPIKE; PMID 16169070]; CDC42 [HPRD, SPIKE; PMID 16169070]; CDK5RAP2 [HPRD, SPIKE; PMID 16169070]; CHFR [HPRD, SPIKE; PMID 16169070]; CRELD1 [HPRD, SPIKE; PMID 16169070]; CSTF2 [HPRD, SPIKE; PMID 16169070, 16713569]; CXCL13 [HPRD, SPIKE; PMID 16169070]; DKC1 [HPRD, SPIKE; PMID 16169070]; DLEU1 [HPRD, SPIKE; PMID 16169070]; ECH1 [HPRD, Lit-BM-17, SPIKE; PMID 16169070, 15383276, 16713569]; [this gene product] [HPRD, Lit-BM-17; PMID 15383276, 10094407]; EFNA1 [HPRD, SPIKE; PMID 16169070]; ENOX1 [HPRD, SPIKE; PMID 16169070]; FEN1 [HPRD, SPIKE; PMID 16169070]; FOXG1 [HPRD, SPIKE; PMID 16169070]; GADD45G [HPRD, SPIKE; PMID 15383276, 16713569]; GET4 [HPRD, SPIKE; PMID 16169070]; GSTO1 [HPRD, SPIKE; PMID 16169070]; HARS1 [HPRD, SPIKE; PMID 11829477, 16189514]; HDAC5 [HPRD, SPIKE; PMID 16169070]; HMOX2 [HPRD, SPIKE; PMID 16169070]; HNRNPH3 [HPRD, SPIKE; PMID 16169070]; ILF2 [HPRD, SPIKE; PMID 16189514]
- Binding partners, no direction known: KARS1 [HPRD, SPIKE; PMID 16169070]; LZTS1 [HPRD, Lit-BM-17; PMID 11504921]; MED31 [HPRD, SPIKE; PMID 16169070]; MTNR1A [HPRD, SPIKE; PMID 17215244, 17145710]; MVD [HPRD, SPIKE; PMID 16169070]; NADK [HPRD, SPIKE; PMID 16169070]; NCK2 [HPRD, SPIKE; PMID 16169070, 16713569]; NDRG1 [HPRD, SPIKE; PMID 17220478, 17145710]; NUP85 [HPRD, SPIKE; PMID 16169070]; OGFOD2 [HPRD, SPIKE; PMID 16169070, 17145710]; PDCD5 [HPRD, SPIKE; PMID 16169070]; PHACTR3 [HPRD, SPIKE; PMID 16169070]; PLEKHA4 [HPRD, SPIKE; PMID 16169070]; PSMD11 [HPRD, SPIKE; PMID 16169070]; PTPN4 [HPRD, SPIKE; PMID 16169070]; PTPRS [HPRD, SPIKE; PMID 16169070]; RECQL5 [HPRD, SPIKE; PMID 16169070]; RGL2 [HPRD, SPIKE; PMID 16169070]; RPS28 [HPRD, SPIKE; PMID 16169070]; SAT1 [HPRD, SPIKE; PMID 16169070]; SKIL [HPRD, SPIKE; PMID 15231748]; SNAPIN [HPRD, SPIKE; PMID 16169070]; SNRPD2 [HPRD, SPIKE; PMID 16169070]; SUMO2 [HINT, Lit-BM-17, SPIKE; PMID 19394292, 32786267, 16169070, 17145710]; TP53I3 [HPRD, SPIKE; PMID 16169070]; TRIM55 [DOMINO, Lit-BM-17, SPIKE; PMID 18157088]; TRIM63 [Lit-BM-17, SPIKE; PMID 18157088]; TUBB3 [HPRD, SPIKE; PMID 16169070, 17145710]; WDR33 [HPRD, SPIKE; PMID 16169070]; YWHAG [DOMINO, HPRD, SPIKE; PMID 15324660]
- Binding partners, no direction known: ZNF24 [HPRD, SPIKE; PMID 16169070]

Intercellular roles and location: intracellular

Target: EEF1G
Identifier: P26641
Protein name: Elongation factor 1-gamma